G protein complex (Mcf2l, Gnb1, Gng2)
Rattus norvegicus, CORUM

Functions: G-protein coupled receptor signaling pathway
Purification: coimmunoprecipitation
Reference: PMID 10518015

Subunits (3):
- Gnb1 (G protein subunit beta 1): Guanine nucleotide-binding protein G
- Gng2 (G protein subunit gamma 2): Guanine nucleotide-binding protein subunit gamma 
- Mcf2l (MCF.2 cell line derived transforming sequence-like): Guanine nucleotide exchange factor DBS
